Organism: Homo sapiens
EC: 6.2.1.5, 6.2.1.-, 6.2.1.9
Location: Mitochondrion
General function: Involved in catalytic activity
Specific function: Catalyzes the ATP-dependent ligation of succinate and CoA to form succinyl-CoA (By similarity).
Domains: ATP-grasp_2 (PF08442), Ligase_CoA (PF00549)

Reactions
reaction R00432 (experimental data)
reaction R00727 (experimental data)

Pathways
Citrate cycle (TCA cycle) (map00020); Propanoate metabolism (map00640); tricarboxylic acid cycle

Associated metabolites
Heme; Succinyl-CoA; Succinic acid (PMID 17139284, 17016423, 10592235); Itaconic acid; Itaconyl-CoA; Inosine triphosphate; Guanosine diphosphate; Guanosine triphosphate; Coenzyme A; Phosphate; IDP; Adenosine triphosphate; ADP

Gene Ontology
Biological process: succinyl-CoA pathway; tricarboxylic acid cycle; succinate metabolic process
Cellular component: mitochondrial matrix
Function: nucleoside binding; purine nucleoside binding; adenyl nucleotide binding; atp binding; adenyl ribonucleotide binding; binding; catalytic activity
Molecular function: succinate-CoA ligase (ADP-forming) activity; metal ion binding; ATP binding
Process: metabolic process

References
PMID 14702039, PMID 15489334, PMID 15592455, PMID 19608861, PMID 10508479, PMID 15057823, PMID 9765291, PMID 10727444, PMID 15877282, PMID 17287286, PMID 17301081

Protein: Succinyl-CoA ligase [ADP-forming] subunit beta, mitochondrial (gene SUCLA2, UniProt Q9P2R7, HMDBP00971, locus 13q12.2-q13.3); also called ATP-specific succinyl-CoA synthetase subunit beta, Renal carcinoma antigen NY-REN-39, SCS-betaA, Succinyl-CoA synthetase beta-A chain